RHEA:87583: imidazole-4-acetate + ATP + CoA = 2-(imidazol-4-yl)acetyl-CoA + ADP + phosphate

Left side:
- imidazole-4-acetate [imidazol-4-ylacetate]: CHEBI:57969; formula C5H5N2O2, charge -1; SMILES O=C([O-])Cc1c[nH]cn1
- ATP [ATP(4−)]: CHEBI:30616; formula C10H12N5O13P3, charge -4; SMILES Nc1ncnc2c1ncn2[C@@H]1O[C@H](COP(=O)([O-])OP(=O)([O-])OP(=O)([O-])[O-])[C@@H](O)[C@H]1O
- CoA [coenzyme A(4−)]: CHEBI:57287; formula C21H32N7O16P3S, charge -4; SMILES CC(C)(COP(=O)([O-])OP(=O)([O-])OC[C@H]1O[C@@H](n2cnc3c(N)ncnc32)[C@H](O)[C@@H]1OP(=O)([O-])[O-])[C@@H](O)C(=O)NCCC(=O)NCCS
Right side:
- 2-(imidazol-4-yl)acetyl-CoA [2-(imidazol-4-yl)acetyl-CoA(4-)]: CHEBI:747813; formula C26H36N9O17P3S, charge -4
- ADP [ADP(3−)]: CHEBI:456216; formula C10H12N5O10P2, charge -3; SMILES Nc1ncnc2c1ncn2[C@@H]1O[C@H](COP(=O)([O-])OP(=O)([O-])[O-])[C@@H](O)[C@H]1O
- phosphate [hydrogenphosphate]: CHEBI:43474; formula HO4P, charge -2; SMILES O=P([O-])([O-])O
Status: approved, chemically balanced.

Enzymes curated in Swiss-Prot (2 proteins, 1 organisms):
- Thermococcus kodakarensis (strain ATCC BAA-918 / JCM 12380 / KOD1) (Pyrococcus kodakaraensis (strain KOD1)): TK2127, 2-(imidazol-4-yl)acetyl-CoA synthetase subunit alpha (Q5JEW2; experimental; PMID:24163338); TK0943, Acyl-CoA synthetase [ADP-forming] subunit beta (Q5JIA9; experimental; PMID:24163338)

Literature: PMID:24163338
